EC 1.5.1.6: formyltetrahydrofolate dehydrogenase (BRENDA) (part 1 of 2)
Reaction: 10-formyltetrahydrofolate + NADP+ + H2O = tetrahydrofolate + CO2 + NADPH + H+
Class: Oxidoreductases > Acting on the CH-NH group of donors > With NAD+ or NADP+ as acceptor
Synonyms: 10-FDH, 10-formyl tetrahydrofolate:NADP oxidoreductase, 10-formyl-H2PtGlu:NADP oxidoreductase, 10-formyl-H4folate dehydrogenase, 10-formyltetrahydrofolate dehydrogenase, 10-fTHF dehydrogenase, 10-FTHFDH, ALDH1L1, ALDH1L2, dehydrogenase, formyltetrahydrofolate, FBP-CI, FBP-CI proteins, FDH, folate-binding proteins, cytosol I, More, mtFDH, N10-formyltetrahydrofolate dehydrogenase, proteins, folate-binding, cytosol I
MetaCyc pathways: isopropylamine degradation
KEGG pathways: One carbon pool by folate

Kutzbach, C.; Stokstad, E.L.R. 10-Formyl tetrahydrofolate:NADP oxidoreductase (1971), Methods Enzymol., 18B, 793-798.
Organisms: Gallus gallus, Rattus norvegicus, Sus scrofa
Substrates and products: 10-formyltetrahydrofolate + NADP+ + H2O -> tetrahydrofolate + CO2 + NADPH + H+ (specific for NADP+) [Rattus norvegicus]; 10-formyltetrahydrofolate + NADP+ + H2O => tetrahydrofolate + CO2 + NADPH + H+ (specific for NADP+) [Sus scrofa]; 10-formyltetrahydrofolate + NADP+ + H2O => tetrahydrofolate + CO2 + NADPH + H+ (calculated equilibrium constant: 160000000, specific for (-)-10-formyltetrahydrofolate and NADP+) [Sus scrofa]; not as substrate: (+)-10-formyltetrahydrofolate [Sus scrofa]; not as substrate: 5-formyltetrahydrofolate [Sus scrofa]; enzyme catalyzes hydrolytic cleavage of 10-formyltetrahydrofolate to formate and tetrahydrofolate in absence of NADP+ (15-30% of the rate of oxidative reaction) [Sus scrofa]
Cofactors: 10-formyltetrahydrofolate (10-formyltetrahydrofolate) [Rattus norvegicus, Sus scrofa]; NAD+ (less than 5% of the activity with NADP+) [Sus scrofa]; NADP+ (specific for) [Rattus norvegicus, Sus scrofa]; tetrahydrofolate [Rattus norvegicus, Sus scrofa]
Inhibitors (-): hydroxylamine (0.1 M, strong inhibition) [Sus scrofa]; iodoacetamide (inhibition reversed by 2-mercaptoethanol) [Sus scrofa]; not inhibited by (+)-10-formyltetrahydrofolate, 5-formyltetrahydrofolate, 5-methyltetrahydrofolate, folate, aminopterin, tetrahydroaminopterin [Sus scrofa]; p-chloromercuribenzoate (inhibition reversed by 2-mercaptoethanol) [Sus scrofa]; tetrahydrofolate [Rattus norvegicus]; tetrahydrofolate (strong product inhibition by both isomers) [Sus scrofa]
Ki: 0.001 mM for tetrahydrofolate ((-)-isomer) [Sus scrofa]; 0.01 mM for tetrahydrofolate ((+)-isomer) [Sus scrofa]
KM: 0.0035 mM for NADP+ [Sus scrofa]; 0.0082 mM for 10-formyltetrahydrofolate ((-)-isomer) [Sus scrofa]
Specific activity: 0.98 µmol/min/mg [Sus scrofa]
Source tissue: heart (less activity) [Rattus norvegicus]; kidney (less activity) [Rattus norvegicus]; liver [Gallus gallus, Rattus norvegicus, Sus scrofa]; spleen (less activity) [Rattus norvegicus]
Molecular weight: 320000 Da (gel filtration) [Sus scrofa]
pH optimum: 7.8 [Rattus norvegicus]; 7.8 (broad pH-optimum centers at pH 7.8) [Sus scrofa]
pH range: 6.5-8.5 (more than 60% of maximal activity at pH 6.5 and 8.5) [Sus scrofa]
Temperature optimum: 30 °C (assay at) [Rattus norvegicus, Sus scrofa]
Storage: -15°C, presence of 0.01 mM 2-mercaptoethanol, several weeks, stable [Sus scrofa]

Case, G.L.; Kaisaki, P.J.; Steele, R.D. Resolution of rat liver 10-formyltetrahydrofolate dehydrogenase/hydrolase activities (1988), J. Biol. Chem., 263, 10204-10207.
Organisms: Rattus norvegicus
Substrates and products: 10-formyltetrahydrofolate + NADP+ + H2O -> tetrahydrofolate + CO2 + NADPH + H+ (specific for NADP+); 10-formyltetrahydrofolate dehydrogenase and hydrolase are closely related and separately compartmentalized enzymes
Cofactors: 10-formyltetrahydrofolate (10-formyltetrahydrofolate); NADP+ (NADP+-dependent); tetrahydrofolate
KM: 0.001 mM for NADP+; 0.017 mM for 10-formyltetrahydrofolate (racemic)
Specific activity: 0.347 µmol/min/mg
Localisation: cytosol (primarily or exclusively localized in); mitochondrion (small amount, 0.4% of total liver dehydrogenase activity); not detected in nucleus, lysosomes or peroxisomes
Source tissue: liver
Subunits: x * 94000, SDS-PAGE
Molecular weight: 94000 Da (x * 94000, SDS-PAGE)
Temperature optimum: 30 °C (assay at)
Purification: separated from 10-formyltetrahydrofolate hydrolase, dehydrogenase and hydrolase are closely related and separately compartmentalized enzymes

Rios-Orlandi, E.M.; Zarkadas, C.G.; MacKenzie, R.E. Formyltetrahydrofolate dehydrogenase-hydrolase from pig liver: simultaneous assay of the activities (1986), Biochim. Biophys. Acta, 871, 24-35.
Organisms: Sus scrofa
Natural substrates and products: 10-formyltetrahydrofolate + NADP+ + H2O -> tetrahydrofolate + CO2 + NADPH + H+ (major disposal route for excess one-carbon units produced in folate-mediated metabolism)
Substrates and products: 10-formyltetrahydrofolate + NADP+ + H2O -> tetrahydrofolate + CO2 + NADPH + H+ (specific for NADP+); 10-formyltetrahydropteroylpolyglutamate + NADP+ + H2O -> tetrahydropteroylpolyglutamate + CO2 + NADPH + H+; bifunctional enzyme: 10-formyltetrahydrofolate dehydrogenase separated from hydrolase activity, activities are functions of different active sites and take place simultaneously in presence of NADP+
Cofactors: 10-formyltetrahydrofolate (10-formyltetrahydrofolate); NADP+ (NADP+-dependent); tetrahydrofolate
Inhibitors (-): tetrahydrofolate (very strong product inhibition); tetrahydropteroylpolyglutamate (inhibition increases with increasing length of polyglutamyl chain)
KM: 0.0004 mM for NADP+ (spectrophotometric assay); 0.0006 mM for NADP+ (fluorimetric assay); 0.0044 mM for 10-formyltetrahydrofolate (racemic, fluorimetric assay); 0.0075 mM for 10-formyltetrahydrofolate (racemic, spectrophotometric assay)
kcat: 1 s-1 for 10-formyltetrahydrofolate
Specific activity: 0.64 µmol/min/mg
Localisation: soluble
Source tissue: liver
Subunits: homotetramer (4 * 92500, SDS-PAGE)
Molecular weight: 92500 Da (4 * 92500, SDS-PAGE)
Temperature optimum: 25 °C (assay at)
Storage: -20°C, dialyzed against 0.01 M potassium phosphate buffer, pH 7.3, 40% glycerol, 0.1 M KCl, several weeks, stable

Kutzbach, C.; Stokstad, E.L.R. Partial purification of a 10-formyl-tetrahydrofolate: NADP oxidoreductase from mammalian liver (1968), Biochem. Biophys. Res. Commun., 30, 111-117.
Organisms: Sus scrofa
Substrates and products: 10-formyltetrahydrofolate + NADP+ + H2O -> tetrahydrofolate + CO2 + NADPH + H+ (specific for NADP+); not as substrate: 5-formyltetrahydrofolate
Cofactors: 10-formyltetrahydrofolate (10-formyltetrahydrofolate); no effect: NADPH; NAD+ (less than 5% of the activity with NADP+); NADP+ (specific for); tetrahydrofolate
Inhibitors (-): tetrahydrofolate
Specific activity: 0.305 µmol/min/mg
Source tissue: liver
pH optimum: 7.5-8.5 (in Tris buffer 30% faster reaction than in phosphate buffer)
Purification: 200fold partial purification

Min, H.; Shane, B.; Stokstad, E.L.R. Identification of 10-formyltetrahydrofolate dehydrogenase-hydrolase as a major folate binding protein in liver cytosol (1988), Biochim. Biophys. Acta, 967, 348-353.
Organisms: Rattus norvegicus, Sus scrofa
Protein: male sprague-dawley rats [Rattus norvegicus]
Natural substrates and products: 10-formyltetrahydrofolate + NADP+ + H2O -> tetrahydrofolate + CO2 + NADPH + H+ (disposal of excess one-carbon units, oxidation of one-carbon moieties is regulated by the ratio of formyltetrahydrofolate to tetrahydrofolate in liver, regulation of the proportion of folate present in the tetrahydrofolate form, presumably to make it available for other reactions of one-carbon metabolism) [Rattus norvegicus, Sus scrofa]
Substrates and products: 10-formyltetrahydrofolate + NADP+ + H2O -> tetrahydrofolate + CO2 + NADPH + H+ (product: very tight binding of product, binds its product rather than its substrate) [Rattus norvegicus, Sus scrofa]; 10-formyltetrahydropteroylhexaglutamate + NADP+ + H2O -> tetrahydropteroylhexaglutamate + CO2 + NADPH [Sus scrofa]; 10-formyltetrahydropteroylpolyglutamate + NADP+ + H2O -> tetrahydropteroylpolyglutamate + CO2 + NADPH + H+ [Rattus norvegicus]; 10-formyltetrahydropteroylpolyglutamate + NADP+ + H2O -> tetrahydropteroylpolyglutamate + CO2 + NADPH + H+ (affinity increases with increasing length of polyglutamyl chain) [Sus scrofa]; bifunctional protein: 10-formyltetrahydrofolate dehydrogenase/hydrolase, hydrolysis at 20-30% of the oxidative rate [Rattus norvegicus, Sus scrofa]
Cofactors: 10-formyltetrahydrofolate (10-formyltetrahydrofolate) [Rattus norvegicus, Sus scrofa]; NADP+ [Rattus norvegicus, Sus scrofa]; tetrahydrofolate (very tight binding) [Rattus norvegicus, Sus scrofa]
Inhibitors (-): tetrahydrofolate [Rattus norvegicus, Sus scrofa]; tetrahydropteroylhexaglutamate (1 mol per mol of tetrameric protein, potent product inhibitor: 0.0003 mM, 90% inhibition) [Sus scrofa]; tetrahydropteroylpolyglutamate (potent product inhibitor) [Rattus norvegicus]; tetrahydropteroylpolyglutamate (inhibition increases with increasing length of polyglutamyl chain; potent product inhibitor) [Sus scrofa]
Ki: 0.001 mM for tetrahydrofolate [Sus scrofa]; 0.007 mM for tetrahydrofolate [Rattus norvegicus]
KM: 0.007 mM for 10-formyltetrahydrofolate [Sus scrofa]
Specific activity: 0.51 µmol/min/mg [Sus scrofa]
Source tissue: liver [Rattus norvegicus, Sus scrofa]
Subunits: homotetramer [Rattus norvegicus]; homotetramer (4 * 91000, three minor bands of 63000, 58000 and 39000, SDS-PAGE) [Sus scrofa]
Molecular weight: 91000 Da (4 * 91000, three minor bands of 63000, 58000 and 39000, SDS-PAGE) [Sus scrofa]; 390000 Da (gel filtration) [Rattus norvegicus]
Temperature optimum: 30 °C (assay at) [Rattus norvegicus, Sus scrofa]
Names used: identical with folate binding protein cytosol-I, FBP-CI [Rattus norvegicus]

Johlin, F.C.; Swain, E.; Smith, C.; Tephly, T.R. Studies on the mechanism of methanol poisoning: purification and comparison of rat and human liver 10-formyltetrahydrofolate dehydrogenase (1989), Mol. Pharmacol., 35, 745-750.
Organisms: Homo sapiens, Rattus norvegicus
Protein: Sprague-Dawley rats [Rattus norvegicus]
Natural substrates and products: 10-formyltetrahydrofolate + NADP+ + H2O -> tetrahydrofolate + CO2 + NADPH + H+ [Rattus norvegicus]; 10-formyltetrahydrofolate + NADP+ + H2O -> tetrahydrofolate + CO2 + NADPH + H+ (folate-dependent pathway is the exclusive route of formate metabolism in primates, plays major role in disposition of formate generated from one-carbon moieties of environmental chemicals, drugs, and foods, importance in the toxicity of methanol) [Homo sapiens]
Substrates and products: 10-formyltetrahydrofolate + NADP+ + H2O -> tetrahydrofolate + CO2 + NADPH + H+ [Homo sapiens]
Cofactors: 10-formyltetrahydrofolate (10-formyltetrahydrofolate) [Homo sapiens, Rattus norvegicus]; NADP+ [Homo sapiens, Rattus norvegicus]; tetrahydrofolate [Homo sapiens, Rattus norvegicus]
KM: 0.02 mM for 10-formyltetrahydrofolate [Rattus norvegicus]; 0.05 mM for 10-formyltetrahydrofolate [Homo sapiens]
Localisation: cytosol [Homo sapiens, Rattus norvegicus]
Source tissue: liver (activity in human liver is 26% of that in rat liver, reduced amount of enzyme in human liver) [Homo sapiens, Rattus norvegicus]
Subunits: x * 96000, SDS-PAGE [Homo sapiens, Rattus norvegicus]
Molecular weight: 96000 Da (x * 96000, SDS-PAGE) [Homo sapiens, Rattus norvegicus]
Temperature optimum: assay at room temperature [Homo sapiens, Rattus norvegicus]
Stability: in general activity is labile [Homo sapiens, Rattus norvegicus]
Purification: free of 10-formyltetrahydrofolate hydrolase activity [Homo sapiens, Rattus norvegicus]
Application: medicine (formic acidemia: toxicity of methanol in humans is correlated with formate accumulation as a result of low rates of formate oxidation, which is in vivo dependent on enzyme activity and on hepatic tetrahydrofolate levels) [Homo sapiens]

Scrutton, M.C.; Beis, I. Inhibitory effects of histidine and their reversal. The roles of pyruvate carboxylase and N10-formyltetrahydrofolate dehydrogenase (1979), Biochem. J., 177, 833-846.
Organisms: Rattus norvegicus
Reaction and mechanism: 10-formyltetrahydrofolate + NADP+ + H2O = tetrahydrofolate + CO2 + NADPH + H+ (sequential mechanism of substrate addition)
Substrates and products: 10-formyltetrahydrofolate + NADP+ + H2O -> tetrahydrofolate + CO2 + NADPH + H+ (specific for NADP+); hydrolysis catalyzed by enzyme at 21% of the rate of CO2 formation
Cofactors: 10-formyltetrahydrofolate (10-formyltetrahydrofolate); NADP+ (specific for); NADP+ (NADP+-dependent); tetrahydrofolate
Activators (+): not activated by methionine or ethionine; NADPH (activates at concentrations and in ratio with NADP+ consistent with those in rat liver in vivo, activation is associated with higher Ki-value for tetrahydrofolate)
Inhibitors (-): not inhibited by NADPH; tetrahydrofolate (competitive to 10-formyltetrahydrofolate and non-competitive to NADP+; very strong product inhibition)
Ki: 0.007 mM for tetrahydrofolate ((-)-isomer)
KM: 0.00092 mM for NADP+ (at pH 7); 0.0045 mM for 10-formyltetrahydrofolate (at pH 7)
Specific activity: 0.7-0.8 µmol/min/mg (at 25°C)
Source tissue: kidney (less activity); liver
Subunits: homotetramer (4 * 108000, SDS-PAGE)
Molecular weight: 108000 Da (4 * 108000, SDS-PAGE); 413000 Da (gel filtration, sedimentation analysis)
Temperature optimum: enzyme activity at 37°C is twice that at 25°C; 37 °C (maximal catalytic capacity at)
Storage: -70°C, 0.05 M phosphate buffer, pH 7.2, 50%-saturated (NH4)2SO4, 20% glycerol, 1 mM EDTA, 0.1 mM dithioerythritol, 0.01 mM phenylmethanesulfonyl fluoride, several months, stable
Purification: 250fold purification

Cook, R.J.; Wagner, C. Enzymatic activities of rat liver cytosol 10-formyltetrahydrofolate dehydrogenase (1995), Arch. Biochem. Biophys., 321, 336-344.
Organisms: Oryctolagus cuniculus, Rattus norvegicus
Reaction and mechanism: 10-formyltetrahydrofolate + NADP+ + H2O = tetrahydrofolate + CO2 + NADPH + H+ (reaction mechanism) [Rattus norvegicus]
Natural substrates and products: enzyme functions not as an aldehyde dehydrogenase in vivo, 10-formyltetrahydrofolate hydrolase activity is of no physiological significance, disulfiram may inhibit enzyme activity and probably perturb hepatic folate metabolism in vivo [Rattus norvegicus]
Substrates and products: 10-formyl-5,8-dideazafolate + NADP+ + H2O -> 5,8-dideazafolate + CO2 + NADPH + H+ [Rattus norvegicus, Oryctolagus cuniculus]; 10-formyltetrahydrofolate + NADP+ + H2O -> tetrahydrofolate + CO2 + NADPH + H+ [Oryctolagus cuniculus]; 10-formyltetrahydrofolate + NADP+ + H2O -> tetrahydrofolate + CO2 + NADPH + H+ (specific for NADP+) [Rattus norvegicus]; 10-formyltetrahydrofolate + NADP+ + H2O -> tetrahydrofolate + CO2 + NADPH + H+ (mechanism which proceeds through thiohemiacetal and thioester intermediates, nucleophilic attack by the essential active site Cys-707 on the carbonyl group of 10-formyltetrahydrofolate, folate binding domain requires presence of an intact ring system) [Rattus norvegicus]; enzyme exhibit additional to 10-formyltetrahydrofolate dehydrogenase/hydrolase activities NADP+-dependent aldehyde dehydrogenase activity with propanal as preferred substrate [Rattus norvegicus, Oryctolagus cuniculus]; enzyme catalyzes also NADP+-independent hydrolytic cleavage of 10-formyltetrahydrofolate to tetrahydrofolate and formate, hydrolysis is very inefficient compared to dehydrogenase reaction and may be an artifact of assay system [Rattus norvegicus]
Cofactors: 10-formyltetrahydrofolate (10-formyltetrahydrofolate) [Rattus norvegicus, Oryctolagus cuniculus]; folate (10-formyl-5,8-dideazafolate and 5,8-dideazafolate) [Rattus norvegicus, Oryctolagus cuniculus]; NADP+ (NADP+-dependent) [Rattus norvegicus, Oryctolagus cuniculus]; NADP+ (binding of substrate, 10-formyltetrahydrofolate or propanal, influences enzyme affinity for NADP+) [Rattus norvegicus]; tetrahydrofolate [Rattus norvegicus, Oryctolagus cuniculus]
Activators (+): 2-mercaptoethanol (5 to 15 mM: 1.7fold increase in activity, higher concentrations have no further effect, it may reduce oxidized Cys-707 or another important sulfhydryl group) [Rattus norvegicus]
Inhibitors (-): 5,10-dideazatetrahydrofolate (0.4 mM, 98% inhibition, folate analog) [Rattus norvegicus]; not inhibited by the folate analog N-[4-[[3-(2,4-diamino-1,6-dihydro-6-oxo-5-pyrimidinyl)propyl]amino]-benzoyl]-L-glutamate [Rattus norvegicus]; N-ethylmaleimide (1 mM or 10 mM, complete inhibition) [Rattus norvegicus]; propanal (FDH activity decreases with increasing concentrations, competes with 10-formyltetrahydrofolate for NADP+-dependent oxidation) [Rattus norvegicus]; tetrahydrofolate [Oryctolagus cuniculus, Rattus norvegicus]; Trypsin [Oryctolagus cuniculus]; Trypsin (tryptic digestion inactivates 10-formyltetrahydrofolate dehydrogenase but not hydrolase activity) [Rattus norvegicus]
Ki: 0.048 mM for 5,10-dideazatetrahydrofolate [Rattus norvegicus]
KM: 0.001 mM for NADP+ [Rattus norvegicus]
Localisation: cytosol [Rattus norvegicus, Oryctolagus cuniculus]
Source tissue: liver [Rattus norvegicus, Oryctolagus cuniculus]
Variants: C707A (mutant with a complete loss of NADP+-dependent 10-formyltetrahydrofolate dehydrogenase activity, but no influence on hydrolase activity) [Rattus norvegicus]
Subunits: x * 99015, SDS-PAGE [Rattus norvegicus]
Molecular weight: 99015 Da (x * 99015, SDS-PAGE) [Rattus norvegicus]
Temperature optimum: 30 °C (assay at) [Rattus norvegicus, Oryctolagus cuniculus]
Oxidation stability: prone to oxidative inactivation, but may be partially reactivated by incubation with 100 mM 2-mercaptoethanol or 100 mM dithiothreitol [Rattus norvegicus]
Cloning: clone expressed in insect cells has both dehydrogenase and hydrolase activity and exhibits almost identical kinetic parameters to the native rat liver enzyme [Rattus norvegicus]; FDH is cloned [Rattus norvegicus]
Names used: identical with folate binding protein cytosol-I, FBP-CI [Rattus norvegicus]

Wagner, C.; Briggs, W.T.; Horne, D.H.; Cook, R.J. 10-Formyltetrahydrofolate dehydrogenase: Identification of the natural folate ligand, covalent labeling, and partial tryptic digestion (1995), Arch. Biochem. Biophys., 316, 141-147.
Organisms: Rattus norvegicus, Sus scrofa
Natural substrates and products: 10-formyltetrahydrofolate + NADP+ + H2O -> tetrahydrofolate + CO2 + NADPH + H+ [Sus scrofa]; 10-formyltetrahydrofolate + NADP+ + H2O -> tetrahydrofolate + CO2 + NADPH + H+ (a major folate-binding protein of liver cytosol, 10-formyltetrahydrofolate polyglutamates are tightly bound in vivo) [Rattus norvegicus]; 10-formyltetrahydropteroylhexaglutamate + NADP+ + H2O -> tetrahydropteroylhexaglutamate + CO2 + NADPH [Sus scrofa]; 10-formyltetrahydropteroylpentaglutamate + NADP+ + H2O -> tetrahydropteroylpentaglutamate + CO2 + NADPH [Rattus norvegicus]
Substrates and products: 10-formyltetrahydrofolate + NADP+ + H2O -> tetrahydrofolate + CO2 + NADPH + H+ (product: very tight binding of product, binds its product rather than its substrate) [Sus scrofa]; 10-formyltetrahydrofolate + NADP+ + H2O -> tetrahydrofolate + CO2 + NADPH + H+ (10-formyltetrahydrofolate is associated with enzyme when it is rapidly isolated, after storage for 24 h before separation of the binding proteins there remains none and tetrahydrofolate is the predominant form bound to enzyme because of the hydrolase activity; product: very tight binding of product, binds its product rather than its substrate) [Rattus norvegicus]; enzyme exhibit additional to 10-formyltetrahydrofolate dehydrogenase/hydrolase activities NADP+-dependent aldehyde dehydrogenase activity with propanal as preferred substrate [Rattus norvegicus]; hydrolysis at 25% of dehydrogenase activity [Rattus norvegicus]; 10-formyltetrahydrofolate dehydrogenase/hydrolase activities occur at the same time and are associated with separate active sites [Rattus norvegicus]; irreversible covalent linkage of 5-formyltetrahydrofolate to enzyme, 2 mol bound per mol of enzyme monomer, 5-formyltetrahydrofolate is not the natural substrate and arises from 10-formyltetrahydrofolate [Rattus norvegicus]
Cofactors: 10-formyltetrahydrofolate (10-formyltetrahydrofolate) [Rattus norvegicus, Sus scrofa]; 5-formyltetrahydrofolate (covalent linkage of 5-formyltetrahydrofolate to enzyme, 2 mol bound per mol of enzyme monomer, it is a minor form of the folate coenzymes and arises from 10-formyltetrahydrofolate) [Rattus norvegicus]; folate (2 mol of folate bound per mol of enzyme monomer, consistent with the presence of two active sites) [Rattus norvegicus]; NADP+ (NADP+-dependent) [Rattus norvegicus, Sus scrofa]; tetrahydrofolate (very tight binding) [Rattus norvegicus, Sus scrofa]
Inhibitors (-): 5-formyltetrahydrofolate (covalent attachment completely inhibits) [Rattus norvegicus]; tetrahydrofolate (potent, competitive product inhibitor) [Rattus norvegicus]; tetrahydrofolate [Sus scrofa]; Trypsin (20 min, 70% inhibition, rapid but incomplete loss of dehydrogenase activity; tryptic digestion inactivates 10-formyltetrahydrofolate dehydrogenase but not hydrolase activity) [Rattus norvegicus]
Localisation: cytosol [Rattus norvegicus]
Source tissue: liver [Rattus norvegicus, Sus scrofa]
Subunits: x * 99000, SDS-PAGE [Rattus norvegicus]
Molecular weight: 99000 Da (x * 99000, SDS-PAGE) [Rattus norvegicus]
Storage: -20°C, 20% glycerol, over 12 months, no loss of activity [Rattus norvegicus]
Cloning: FDH is cloned [Rattus norvegicus]

Schirch, D.; Villar, E.; Maras, B.; Barra, D.; Schirch, V. Domain structure and function of 10-formyltetrahydrofolate dehydrogenase (1994), J. Biol. Chem., 269, 24728-24735.
Organisms: Oryctolagus cuniculus
Natural substrates and products: 10-formyltetrahydrofolate + NADP+ + H2O -> tetrahydrofolate + CO2 + NADPH + H+ (regulation of the ratio of 10-formyltetrahydrofolate to tetrahydrofolate in the cell in response to yet unknown aldehyde and thiol metabolites)
Substrates and products: 10-formyltetrahydrofolate + NADP+ + H2O -> tetrahydrofolate + CO2 + NADPH + H+ (structure of enzyme domains and of catalytic centers; product: high affinity for tetrahydrofolate); 10-formyltetrahydrofolate + NADP+ + H2O -> tetrahydrofolate + CO2 + NADPH + H+ (enzyme requires Cys-707 to form a thiohemiacetal with the formyl group of 10-formyltetrahydrofolate; product: high affinity for tetrahydrofolate); 10-formyltetrahydrofolate + NADP+ + H2O -> tetrahydrofolate + CO2 + NADPH + H+ (enzyme binds one molecule of tetrahydrofolate and two molecules of NADP+ per tetramer, tetrahydrofolate and NADP+ bind to separate domains, higher affinity for NADP+ at lower enzyme concentrations; product: high affinity for tetrahydrofolate); enzyme exhibit additional to 10-formyltetrahydrofolate dehydrogenase/hydrolase activities NADP+-dependent aldehyde dehydrogenase activity with propanal as preferred substrate; enzyme consists of two independent folded domains connected by a linker sequence: a 32 kDa N-terminal domain with 10-formyltetrahydrofolate binding site shows hydrolase activity and a 63 kDa C-terminal domain with NADP+ binding site and Cys-707 shows aldehyde dehydrogenase activity, native structure of enzyme is necessary for 10-formyltetrahydrofolate dehydrogenase activity
Cofactors: 10-formyltetrahydrofolate (10-formyltetrahydrofolate); NADP+ (NADP+-dependent); tetrahydrofolate
Activators (+): NADPH (activates)
Inhibitors (-): chymotrypsin (cleavage between the two domains, inactivates 10-formyltetrahydrofolate dehydrogenase but not hydrolase and aldehyde dehydrogenase activity); Subtilisin (cleavage between the two domains, inactivates 10-formyltetrahydrofolate dehydrogenase but not hydrolase and aldehyde dehydrogenase activity); tetrahydrofolate; Trypsin (cleavage between the two domains, inactivates 10-formyltetrahydrofolate dehydrogenase but not hydrolase and aldehyde dehydrogenase activity)
KM: 0.001 mM for NADP+; 0.013 mM for 10-formyltetrahydrofolate
kcat: 0.967 s-1 for 10-formyltetrahydrofolate
Source tissue: liver
Subunits: homotetramer (4 * 99000, SDS-PAGE)
Molecular weight: 99000 Da (4 * 99000, SDS-PAGE); 440000 Da (gel filtration)
pH optimum: 8 (broad pH-maximum at pH 8.0)
Temperature optimum: 30 °C (assay at)
Storage: -20°C, 20% glycerol, several months, stable

Krupenko, S.A.; Wagner, C. Aspartate 142 is involved in both hydrolase and dehydrogenase catalytic centers of 10-formyltetrahydrofolate dehydrogenase (1999), J. Biol. Chem., 274, 35777-35784.
Organisms: Rattus norvegicus
Natural substrates and products: 10-formyltetrahydrofolate + NADP+ + H2O -> tetrahydrofolate + CO2 + NADPH + H+ (recycling of excess 10-formyltetrahydrofolate that is not needed for purine biosynthesis and restoration of the tetrahydrofolate pool, important for formate metabolism by clearing it as CO2 and thus protecting cells from formate intoxication)
Substrates and products: 10-formyltetrahydrofolate + NADP+ + H2O -> tetrahydrofolate + CO2 + NADPH + H+ (Asp-142 is an essential residue in enzyme mechanism, it influences folate binding, model of substrate binding pocket); 10-formyltetrahydrofolate + NADP+ + H2O -> tetrahydrofolate + CO2 + NADPH + H+ (structure of enzyme domains and of catalytic centers); 2fold higher 10-formyltetrahydrofolate dehydrogenase than hydrolase activity, hydrolase and dehydrogenase catalytic centers are overlapping; 310 amino acid residue N-terminal domain has 10-formyltetrahydrofolate hydrolase activity and substrate binding site, C-terminal domain has aldehyde dehydrogenase activity and is used as catalytic center in dehydrogenase reaction, full-length enzyme is required for 10-formyltetrahydrofolate dehydrogenase activity, the two domains work in concert
Cofactors: 10-formyltetrahydrofolate (10-formyltetrahydrofolate); NADP+ (NADP+-dependent); tetrahydrofolate
Localisation: cytosol
Source tissue: liver
Variants: D142A (mutant with a complete loss of 10-formyltetrahydrofolate dehydrogenase and hydrolase activity, aldehyde dehydrogenase activity is similar to wild-type FDH)
Subunits: homotetramer (monomer with 902 amino acid residues)
Temperature optimum: 30 °C (assay at)
Cloning: expression of D124A mutant of FDH and N-terminal domain mutants in Sf9 insect cells, using a baculovirus expression system
Purification: purification of N-terminal domain mutants and of a D124A mutant of FDH

Krupenko, S.A.; Vlasov, A.P.; Wagner, C. On the role of conserved histidine 106 in 10-formyltetrahydrofolate dehydrogenase catalysis (2001), J. Biol. Chem., 276, 24030-24037.
Organisms: Rattus norvegicus
Reaction and mechanism: 10-formyltetrahydrofolate + NADP+ + H2O = tetrahydrofolate + CO2 + NADPH + H+ (reaction mechanism)
Substrates and products: 10-formyltetrahydrofolate + NADP+ + H2O -> tetrahydrofolate + CO2 + NADPH + H+ (His-106 is involved in enzyme catalysis and in folding of the N-terminal domain, enzyme requires Cys-707 for catalysis, which is located inside the C-terminal domain, mechanism includes hydrolase reaction as essential part); 310 amino acid residue N-terminal domain has 10-formyltetrahydrofolate hydrolase activity and substrate binding site, C-terminal domain has aldehyde dehydrogenase activity and is used as catalytic center in dehydrogenase reaction, full-length enzyme is required for 10-formyltetrahydrofolate dehydrogenase activity, the two domains work in concert
Cofactors: 10-formyltetrahydrofolate (10-formyltetrahydrofolate); NADP+ (NADP+-dependent); tetrahydrofolate
Localisation: cytosol
Source tissue: liver
Variants: H106A (insoluble recombinant protein); H106K (mutant with a complete loss of 10-formyltetrahydrofolate dehydrogenase and hydrolase activity, aldehyde dehydrogenase activity is similar to wild-type FDH)
Subunits: homotetramer (monomer with 902 amino acid residues)
Temperature optimum: 30 °C (assay at)
Cloning: expression of H106K mutant of FDH in insect cells SF9, using a baculovirus expression system, and of N-terminal domain mutants in Escherichia coli BL 21
Purification: purification of N-terminal domain mutants and of a H106K mutant of FDH

Krupenko, S.A.; Wagner, C. Overexpression of functional hydrolase domain of rat liver 10-formyltetrahydrofolate dehydrogenase in Escherichia coli (1998), Protein Expr. Purif., 14, 146-152.
Organisms: Rattus norvegicus
Substrates and products: 10-formyltetrahydrofolate + NADP+ + H2O -> tetrahydrofolate + CO2 + NADPH + H+; 310 amino acid residue N-terminal domain has 10-formyltetrahydrofolate hydrolase activity and substrate binding site, C-terminal domain has aldehyde dehydrogenase activity and is used as catalytic center in dehydrogenase reaction, full-length enzyme is required for 10-formyltetrahydrofolate dehydrogenase activity, the two domains work in concert
Cofactors: 10-formyltetrahydrofolate (10-formyltetrahydrofolate); NADP+ (NADP+-dependent); tetrahydrofolate
Localisation: cytosol
Source tissue: liver
Subunits: homotetramer (4 * 99000, SDS-PAGE); homotetramer (monomer with 902 amino acid residues)
Molecular weight: 99000 Da (4 * 99000, SDS-PAGE)
Cloning: expression of FDH and its N-terminal and C-terminal domains in insect cells, using a baculovirus expression system, expression of FDH and of its 310 amino acid residue N-terminal domain in Escherichia coli BL21 using the pRSET vector, full-length enzyme expressed in Escherichia coli is nonsoluble, because of the large size of its monomer and uncorrect folding in prokaryotic cells
Purification: purification of recombinant 310 amino acid residue N-terminal domain

Hong, M.; Lee, Y.; Kim, J.W.; Lim, J.S.; Chang, S.Y.; Lee, K.S.; Paik, S.G.; Choe, I.S.; Biochem. Mol. Biol. Int. 47, 407-415 (1999) Isolation and characterization of cDNA clone for human liver 10-formyltetrahydrofolate dehydrogenase
Organisms: Homo sapiens
Natural substrates and products: 10-formyltetrahydrofolate + NADP+ + H2O -> tetrahydrofolate + CO2 + NADPH + H+ (enzyme is an important factor in regulation of formate oxidation and is related with methanol poisoning)
Substrates and products: 10-formyltetrahydrofolate + NADP+ + H2O -> tetrahydrofolate + CO2 + NADPH + H+ (Cys-707 is involved in enzyme activity)
Cofactors: 10-formyltetrahydrofolate (10-formyltetrahydrofolate); NADP+; tetrahydrofolate
Localisation: cytosol
Source tissue: kidney (mainly expressed in); liver (mainly expressed in fetal liver); muscle (mainly expressed in skeletal muscle)
Post-translational modification: protein with conserved potential N-glycosylation sites, protein kinase phosphorylation sites, and N-myristoylation sites, post-translational modification may be important for the function
Subunits: x * 98700, protein with 902 amino acids, calculated from cDNA
Molecular weight: 98700 Da (x * 98700, protein with 902 amino acids, calculated from cDNA)
Cloning: cloning and sequencing of the cDNA encoding FDH from fetal liver
Application: medicine (formic acidemia: toxicity of methanol in humans is correlated with formate accumulation as a result of low rates of formate oxidation, which is in vivo dependent on enzyme activity and on hepatic tetrahydrofolate levels)

Kim, D.W.; Huang, T.; Schirch, D.; Schirch, V. Properties of tetrahydropteroylpentaglutamate bound to 10-formyltetrahydrofolate dehydrogenase (1996), Biochemistry, 35, 15772-15783.
Organisms: Oryctolagus cuniculus
Natural substrates and products: 10-formyltetrahydrofolate + NADP+ + H2O => tetrahydrofolate + CO2 + NADPH + H+; 10-formyltetrahydropteroylpentaglutamate + NADP+ + H2O => tetrahydropteroylpentaglutamate + CO2 + NADPH (important site of binding of folylpolyglutamates in liver, regulation of the interconversion of 10-formyltetrahydropteroylpolyglutamate to tetrahydropteroylpolyglutamate and therefore of the high-energy formyl charge of the cell)
Substrates and products: 10-formyl-5,8-dideazafolate + NADP+ + H2O => 5,8-dideazafolate + CO2 + NADPH + H+ (good substrate); 10-formyl-5,8-dideazafolate tetraglutamate + NADP+ + H2O => 5,8-dideazafolate tetraglutamate + CO2 + NADPH + H+ (product: tightly bound product); 10-formyltetrahydropteroylpentaglutamate + NADP+ + H2O => tetrahydropteroylpentaglutamate + CO2 + NADPH (product binds 60fold more tightly than the substrate); 10-formyltetrahydropteroylpolyglutamate + NADP+ + H2O => tetrahydropteroylpolyglutamate + CO2 + NADPH + H+
Cofactors: 10-formyltetrahydrofolate (10-formyltetrahydrofolate); 10-formyltetrahydrofolate (pentaglutamate form as coenzyme is very tightly bound to enzyme); folate (10-formyl-5,8-dideazafolate and 5,8-dideazafolate); NADP+; tetrahydrofolate
Activators (+): C1-tetrahydrofolate synthase (10-formyltetrahydrofolate synthetase activity of trifunctional enzyme causes together with its substrates MgATP, formate, and tetrahydrofolate an 3fold increase of initial velocity); NADPH (activates); serine hydroxymethyltransferase (addition of SHMT and of its substrate L-serine increases the initial reaction rate by 1.8fold with 10-formyltetrahydropteroylpentaglutamate as substrate, SHMT increases the release of product)
Inhibitors (-): tetrahydrofolate (potent, competitive product inhibitor); Tetrahydropteroylpentaglutamate (strong product inhibition)
kcat: 0.867 s-1 for 10-formyltetrahydropteroylpentaglutamate (with excess substrate, reaction cycle in combination with C1-tetrahydrofolate synthase, lower value than for dehydrogenase alone); 0.9 s-1 for 10-formyltetrahydropteroylpentaglutamate (at 30°C)
Localisation: cytosol
Source tissue: liver (very high concentrations, two livers, 120 g, contain about 360 mg enzyme)
Temperature optimum: 30 °C (assay at)